BACH1 (Homo sapiens): relations recorded in Comparative Toxicogenomics Database
This database curates links between chemicals and genes. Its gene-to-gene pairs are inferred by rule, often only because both genes are linked to the same chemical, so the cited papers may not show a direct effect.

BACH1 changes the state of A2M [PMID 23896426, 36096218]; ABLIM1 [PMID 28903495, 36096218]; ACP1 [PMID 28903495, 36096218]; ADCYAP1R1 [PMID 28903495, 36096218]; ADD1 [PMID 28903495, 36096218]; ADGRB2 [PMID 28903495, 36096218]; ADGRL1 [PMID 28903495, 36096218]; AFF4 [PMID 28903495, 36096218]; AGPAT5 [PMID 28903495, 36096218]; AGT [PMID 23896426, 36096218]; AGTPBP1 [PMID 28903495, 36096218]; AKR1C1 [PMID 28903495, 36096218]; AKR1C2 [PMID 28903495, 36096218]; ALB [PMID 23896426, 36096218]; ALCAM [PMID 28903495, 36096218]; AMN1 [PMID 28903495, 36096218]; ANK2 [PMID 28903495, 36096218]; ANK3 [PMID 28903495, 36096218]; ANKRD12 [PMID 28903495, 36096218]; ANXA2 [PMID 23896426, 36096218]; AP2A1 [PMID 28903495, 36096218]; AP2B1 [PMID 28903495, 36096218]; APBA2 [PMID 28903495, 36096218]; APCS [PMID 23896426, 36096218]; APLP2 [PMID 28903495, 36096218].
BACH1 changes the state of APOA1 [PMID 23896426, 36096218]; APOA2 [PMID 23896426, 36096218]; APP [PMID 25673500, 28903495, 31843630, 36096218]; ARHGAP1 [PMID 28903495, 36096218]; ARHGEF12 [PMID 28903495, 36096218]; ARL1 [PMID 28903495, 36096218]; ARL5A [PMID 28903495, 36096218]; ARMC8 [PMID 28903495, 36096218]; ATF2 [PMID 28903495, 36096218]; ATP2B4 [PMID 28903495, 36096218]; ATP5F1C [PMID 28903495, 36096218]; ATXN2 [PMID 28903495, 36096218]; AUTS2 [PMID 28903495, 36096218]; AZGP1 [PMID 23896426, 36096218]; B3GALNT1 [PMID 28903495, 36096218]; BAG6 [PMID 28903495, 36096218]; BBX [PMID 28903495, 36096218]; BCORL1 [PMID 28903495, 36096218]; BGLAP [PMID 31756223, 36096218]; BLOC1S6 [PMID 28903495, 36096218]; BTBD10 [PMID 28903495, 36096218]; BTBD8 [PMID 28903495, 36096218]; C3 [PMID 23896426, 36096218]; CABYR [PMID 28903495, 36096218]; CACHD1 [PMID 28903495, 36096218].
BACH1 changes the state of CADM3 [PMID 28903495, 36096218]; CADPS [PMID 28903495, 36096218]; CALML5 [PMID 23896426, 36096218]; CAMK2D [PMID 28903495, 36096218]; CAMK2G [PMID 28903495, 36096218]; CAMLG [PMID 28903495, 36096218]; CASP14 [PMID 23896426, 36096218]; CASP3 [PMID 29115570, 30738203, 33242459, 35300571, 36096218, 37397918]; CASP9 [PMID 29115570, 36096218]; CBLB [PMID 28903495, 36096218]; CCSER2 [PMID 28903495, 36096218]; CD200 [PMID 28903495, 36096218]; CDC16 [PMID 28903495, 36096218]; CEP57 [PMID 28903495, 36096218]; CHD3 [PMID 28903495, 36096218]; CHID1 [PMID 28903495, 36096218]; CHL1 [PMID 28903495, 36096218]; CHMP3 [PMID 28903495, 36096218]; CHST11 [PMID 28903495, 36096218]; CLASP2 [PMID 28903495, 36096218]; CLIP2 [PMID 28903495, 36096218]; CLSTN1 [PMID 28903495, 36096218]; CLTA [PMID 28903495, 36096218]; CMC2 [PMID 28903495, 36096218]; COA8 [PMID 28903495, 36096218].
BACH1 changes the state of COX20 [PMID 28903495, 36096218]; CP [PMID 15703452, 23896426, 36096218]; CRACD [PMID 28903495, 36096218]; CRELD1 [PMID 28903495, 36096218]; CSTA [PMID 23896426, 36096218]; CTNND1 [PMID 28903495, 36096218]; DAAM1 [PMID 28903495, 36096218]; DAPK1 [PMID 28903495, 36096218]; DCD [PMID 23896426, 36096218]; DENND5A [PMID 28903495, 36096218]; DERL1 [PMID 28903495, 36096218]; DGUOK [PMID 28903495, 36096218]; DMAC2 [PMID 28903495, 36096218]; DMD [PMID 28903495, 36096218]; DMTN [PMID 28903495, 36096218]; DNAAF9 [PMID 28903495, 36096218]; DSG1 [PMID 23896426, 36096218]; DSP [PMID 23896426, 36096218]; DST [PMID 28903495, 36096218]; EBF3 [PMID 28903495, 36096218]; EEF1D [PMID 28903495, 36096218]; EGLN1 [PMID 28903495, 36096218]; EHBP1 [PMID 28903495, 36096218]; ELAVL2 [PMID 28903495, 36096218]; ELOC [PMID 28903495, 36096218].
BACH1 changes the state of EPB41 [PMID 28903495, 36096218]; EPB41L3 [PMID 28903495, 36096218]; EPS15L1 [PMID 28903495, 36096218]; EXOC7 [PMID 28903495, 36096218]; F2 [PMID 23896426, 36096218]; FABP5 [PMID 23896426, 36096218]; FAM131A [PMID 28903495, 36096218]; FAM171B [PMID 28903495, 36096218]; FCHSD2 [PMID 28903495, 36096218]; FER [PMID 28903495, 36096218]; FGFR1OP2 [PMID 28903495, 36096218]; FHL1 [PMID 28903495, 36096218]; FHOD3 [PMID 28903495, 36096218]; FLNA [PMID 28903495, 36096218]; FLOT2 [PMID 28903495, 36096218]; FLVCR1 [PMID 28903495, 36096218]; FNBP1L [PMID 28903495, 36096218]; FNTA [PMID 28903495, 36096218]; G3BP2 [PMID 28903495, 36096218]; GAPDH [PMID 23896426, 36096218]; GC [PMID 23896426, 36096218]; GMFB [PMID 28903495, 36096218]; GNAS [PMID 28903495, 36096218]; GOLGA4 [PMID 28903495, 36096218]; GPM6B [PMID 28903495, 36096218].
BACH1 changes the state of GRIA1 [PMID 28903495, 36096218]; GSK3B [PMID 28903495, 36096218]; GSTA4 [PMID 28903495, 36096218]; HBB [PMID 23896426, 36096218]; HGSNAT [PMID 28903495, 36096218]; HIKESHI [PMID 28903495, 36096218]; HMGCS1 [PMID 28903495, 36096218]; HNRNPC [PMID 28903495, 36096218]; HNRNPD [PMID 28903495, 36096218]; HNRNPM [PMID 28903495, 36096218]; HNRNPR [PMID 28903495, 36096218]; HP [PMID 23896426, 36096218]; HPX [PMID 23896426, 36096218]; HRAS [PMID 28903495, 36096218]; HRG [PMID 23896426, 36096218]; HRNR [PMID 23896426, 36096218]; HSPH1 [PMID 28903495, 36096218]; IARS1 [PMID 28903495, 36096218]; IDI1 [PMID 28903495, 36096218]; IGF2BP2 [PMID 28903495, 36096218]; IGH [PMID 23896426, 36096218]; IGHA1 [PMID 23896426, 36096218]; IGHG4 [PMID 23896426, 36096218]; IGHM [PMID 23896426, 36096218]; IGKV3-20 [PMID 23896426, 36096218].
BACH1 changes the state of IGKV3D-15 [PMID 23896426, 36096218]; INIP [PMID 28903495, 36096218]; INPP4A [PMID 28903495, 36096218]; ISCU [PMID 28903495, 36096218]; ITIH4 [PMID 23896426, 36096218]; JCHAIN [PMID 23896426, 36096218]; JUP [PMID 23896426, 36096218]; KDM1A [PMID 28903495, 36096218]; KHDRBS3 [PMID 28903495, 36096218]; KIAA1191 [PMID 28903495, 36096218]; KIDINS220 [PMID 28903495, 36096218]; KIF21A [PMID 28903495, 36096218]; KIF2A [PMID 28903495, 36096218]; KIF5C [PMID 28903495, 36096218]; KMT2E [PMID 28903495, 36096218]; KMT5B [PMID 28903495, 36096218]; KNG1 [PMID 23896426, 36096218]; KRT1 [PMID 23896426, 36096218]; KRT10 [PMID 23896426, 36096218]; KRT14 [PMID 23896426, 36096218]; KRT15 [PMID 23896426, 36096218]; KRT16 [PMID 23896426, 36096218]; KRT17 [PMID 23896426, 36096218]; KRT2 [PMID 23896426, 36096218]; KRT5 [PMID 23896426, 36096218].
BACH1 changes the state of KRT6B [PMID 23896426, 36096218]; KRT6C [PMID 23896426, 36096218]; KRT9 [PMID 23896426, 36096218]; KYAT3 [PMID 28903495, 36096218]; LCORL [PMID 28903495, 36096218]; LHPP [PMID 28903495, 36096218]; LIFR [PMID 28903495, 36096218]; LIMCH1 [PMID 28903495, 36096218]; LRRC27 [PMID 28903495, 36096218]; LRRFIP2 [PMID 28903495, 36096218]; LRRN3 [PMID 28903495, 36096218]; LSS [PMID 28903495, 36096218]; MACIR [PMID 28903495, 36096218]; MAGI1 [PMID 28903495, 36096218]; MAP4 [PMID 28903495, 36096218]; MAP4K4 [PMID 28903495, 36096218]; MARCHF7 [PMID 28903495, 36096218]; MARK3 [PMID 28903495, 36096218]; MARK4 [PMID 28903495, 36096218]; MAST1 [PMID 28903495, 36096218]; MATR3 [PMID 28903495, 36096218]; MAZ [PMID 28903495, 36096218]; MECP2 [PMID 28903495, 36096218]; MED10 [PMID 28903495, 36096218]; MED31 [PMID 28903495, 36096218].
BACH1 changes the state of MEGF8 [PMID 28903495, 36096218]; METTL26 [PMID 28903495, 36096218]; METTL5 [PMID 28903495, 36096218]; MFF [PMID 28903495, 36096218]; MIR9-1HG [PMID 28903495, 36096218]; MLH1 [PMID 28903495, 36096218]; MME [PMID 25673500, 36096218]; MMP24 [PMID 28903495, 36096218]; MOB4 [PMID 28903495, 36096218]; MRPS11 [PMID 28903495, 36096218]; MRPS18C [PMID 28903495, 36096218]; MSI1 [PMID 28903495, 36096218]; MSL1 [PMID 28903495, 36096218]; MTA1 [PMID 28903495, 36096218]; MTDH [PMID 28903495, 36096218]; MTIF3 [PMID 28903495, 36096218]; MXRA7 [PMID 28903495, 36096218]; MYL6 [PMID 28903495, 36096218]; NCDN [PMID 28903495, 36096218]; NCKAP1 [PMID 28903495, 36096218]; NCOA1 [PMID 28903495, 36096218]; NEDD4L [PMID 28903495, 36096218]; NENF [PMID 28903495, 36096218]; NEO1 [PMID 28903495, 36096218]; NEPRO [PMID 28903495, 36096218].
BACH1 changes the state of NLGN2 [PMID 28903495, 36096218]; NLGN3 [PMID 28903495, 36096218]; NOVA1 [PMID 28903495, 36096218]; NPR2 [PMID 28903495, 36096218]; NRCAM [PMID 28903495, 36096218]; NREP [PMID 28903495, 36096218]; NRXN1 [PMID 28903495, 36096218]; NRXN2 [PMID 28903495, 36096218]; NRXN3 [PMID 28903495, 36096218]; NT5C2 [PMID 28903495, 36096218]; NTRK2 [PMID 28903495, 36096218]; OCRL [PMID 28903495, 36096218]; OLA1 [PMID 28903495, 36096218]; ORC4 [PMID 28903495, 36096218]; ORM1 [PMID 23896426, 36096218]; ORM2 [PMID 23896426, 36096218]; OS9 [PMID 28903495, 36096218]; OSBPL9 [PMID 28903495, 36096218]; OXR1 [PMID 28903495, 36096218]; PAFAH1B1 [PMID 28903495, 36096218]; PAPOLA [PMID 28903495, 36096218]; PAQR3 [PMID 28903495, 36096218]; PARP1 [PMID 29115570, 36096218]; PCM1 [PMID 28903495, 36096218]; PDCD4 [PMID 28903495, 36096218].
BACH1 changes the state of PDE9A [PMID 28903495, 36096218]; PI4KB [PMID 28903495, 36096218]; PIGX [PMID 28903495, 36096218]; PIP [PMID 23896426, 36096218]; PITHD1 [PMID 28903495, 36096218]; PKIA [PMID 28903495, 36096218]; PLGRKT [PMID 28903495, 36096218]; PLXNB2 [PMID 28903495, 36096218]; PNISR [PMID 28903495, 36096218]; POLDIP3 [PMID 28903495, 36096218]; POSTN [PMID 28903495, 36096218]; PPP2R3C [PMID 28903495, 36096218]; PPP2R5C [PMID 28903495, 36096218]; PPP6C [PMID 28903495, 36096218]; PREPL [PMID 28903495, 36096218]; PRL [PMID 32004626, 36096218]; PRMT9 [PMID 28903495, 36096218]; PSMA5 [PMID 28903495, 36096218]; PSMB7 [PMID 28903495, 36096218]; PSMD13 [PMID 28903495, 36096218]; PTK2 [PMID 28903495, 30738203, 36096218]; PTPMT1 [PMID 28903495, 36096218]; PTPRF [PMID 28903495, 36096218]; PTS [PMID 28903495, 36096218]; PUF60 [PMID 28903495, 36096218].
BACH1 changes the state of PZP [PMID 23896426, 36096218]; R3HDM2 [PMID 28903495, 36096218]; RAB1A [PMID 28903495, 36096218]; RAB30 [PMID 28903495, 36096218]; RAB3GAP1 [PMID 28903495, 36096218]; RAD23B [PMID 28903495, 36096218]; RALGDS [PMID 28903495, 36096218]; RALGPS1 [PMID 28903495, 36096218]; RAN [PMID 28903495, 36096218]; RAP1B [PMID 28903495, 36096218]; RBM12 [PMID 28903495, 36096218]; RBM26 [PMID 28903495, 36096218]; RBM5 [PMID 28903495, 36096218]; RBM6 [PMID 28903495, 36096218]; RFX3 [PMID 28903495, 36096218]; RLIG1 [PMID 28903495, 36096218]; RNF146 [PMID 28903495, 36096218]; RNF38 [PMID 28903495, 36096218]; RNMT [PMID 28903495, 36096218]; RPRD2 [PMID 28903495, 36096218]; RPS6KA2 [PMID 28903495, 36096218]; RPS6KL1 [PMID 28903495, 36096218]; RSPRY1 [PMID 28903495, 36096218]; RTN4 [PMID 28903495, 36096218]; RUFY1 [PMID 28903495, 36096218].
BACH1 changes the state of RUNX1T1 [PMID 28903495, 36096218]; S100A9 [PMID 23896426, 36096218]; SAP30BP [PMID 28903495, 36096218]; SAT2 [PMID 28903495, 36096218]; SBF1 [PMID 28903495, 36096218]; SCG3 [PMID 28903495, 36096218]; SDHC [PMID 28903495, 36096218]; SEC31A [PMID 28903495, 36096218]; SELENOP [PMID 23896426, 36096218]; SEMA6A [PMID 28903495, 36096218]; SERPINA1 [PMID 23896426, 36096218]; SERPINA3 [PMID 23896426, 36096218]; SERPINB3 [PMID 23896426, 36096218]; SEZ6L [PMID 28903495, 36096218]; SFXN1 [PMID 28903495, 36096218]; SH3KBP1 [PMID 28903495, 36096218]; SHC3 [PMID 28903495, 36096218]; SHKBP1 [PMID 28903495, 36096218]; SKA2 [PMID 28903495, 36096218]; SMIM7 [PMID 28903495, 36096218]; SMPD4 [PMID 28903495, 36096218]; SMR3B [PMID 23896426, 36096218]; SNAP25 [PMID 28903495, 36096218]; SNRPA1 [PMID 28903495, 36096218]; SNW1 [PMID 28903495, 36096218].
BACH1 changes the state of SPATS2L [PMID 28903495, 36096218]; SPTAN1 [PMID 28903495, 36096218]; SQSTM1 [PMID 28903495, 36096218]; SS18L1 [PMID 28903495, 36096218]; ST8SIA2 [PMID 28903495, 36096218]; STARD3NL [PMID 28903495, 36096218]; STAU2 [PMID 28903495, 36096218]; SYNE2 [PMID 28903495, 36096218]; TAC1 [PMID 28903495, 36096218]; TACC2 [PMID 28903495, 36096218]; TAF2 [PMID 28903495, 36096218]; TAGLN3 [PMID 28903495, 36096218]; TBC1D7 [PMID 28903495, 36096218]; TCF12 [PMID 28903495, 36096218]; TCP1 [PMID 28903495, 36096218]; TERF1 [PMID 28903495, 36096218]; TF [PMID 15703452, 21792595, 23896426, 36096218]; TIA1 [PMID 28903495, 36096218]; TM7SF3 [PMID 28903495, 36096218]; TM9SF3 [PMID 28903495, 36096218]; TMEM14A [PMID 28903495, 36096218]; TMEM263 [PMID 28903495, 36096218]; TMEM9B [PMID 28903495, 36096218]; TMOD2 [PMID 28903495, 36096218]; TNK2 [PMID 28903495, 36096218].
BACH1 changes the state of TPD52L2 [PMID 28903495, 36096218]; TRAK2 [PMID 28903495, 36096218]; TRAPPC12 [PMID 28903495, 36096218]; TRIM16 [PMID 28903495, 36096218]; TSC2 [PMID 28903495, 36096218]; TSG101 [PMID 28903495, 36096218]; TSPAN5 [PMID 28903495, 36096218]; TTL [PMID 28903495, 36096218]; U2AF1 [PMID 28903495, 36096218]; UBE2B [PMID 28903495, 36096218]; UBE2J2 [PMID 28903495, 36096218]; UBE2K [PMID 28903495, 36096218]; UBE2Q2 [PMID 28903495, 36096218]; UBE2R2 [PMID 28903495, 36096218]; UBE2V1 [PMID 28903495, 36096218]; UBFD1 [PMID 28903495, 36096218]; UPF3A [PMID 28903495, 36096218]; UQCRB [PMID 28903495, 36096218]; USP10 [PMID 28903495, 36096218]; USP12 [PMID 28903495, 36096218]; USP32 [PMID 28903495, 36096218]; VAV2 [PMID 28903495, 36096218]; VCAN [PMID 28903495, 36096218]; VEGFA [PMID 28903495, 36096218]; WIPI2 [PMID 28903495, 36096218].
BACH1 changes the state of WNK1 [PMID 28903495, 36096218]; WRAP73 [PMID 28903495, 36096218]; YBX1 [PMID 28903495, 36096218]; ZC3H7A [PMID 28903495, 36096218]; ZCCHC17 [PMID 28903495, 36096218]; ZFAND1 [PMID 28903495, 36096218]; ZFAND3 [PMID 28903495, 36096218]; ZFAND5 [PMID 28903495, 36096218]; ZFAND6 [PMID 28903495, 36096218]; ZFYVE27 [PMID 28903495, 36096218]; ZIM2 [PMID 28903495, 36096218]; ZMIZ1 [PMID 28903495, 36096218].
BACH1 controls expression of DLG1 [PMID 36096218]; HMOX1 [PMID 17065227, 18550526, 26244607, 27393035, 31518892]; NDUFB8 [PMID 36096218]; NQO1 [PMID 27393035]; SDHB [PMID 36096218]; SQSTM1 [PMID 27393035]; SYN1 [PMID 36096218]; UQCRC2 [PMID 36096218].
BACH1 controls production of lead(0) [PMID 36096218].
BACH1 has its expression controlled by MIR155 [PMID 29260515]; PIK3CA [PMID 20453058].
BACH1 has its state changed by AQP7 [PMID 11972053, 18550526, 32406909]; AQP9 [PMID 11972053, 18550526, 19341753, 32406909]; AS3MT [PMID 18550526, 28537708, 32406909]; CTSL [PMID 18550526, 23968587, 32406909]; CYP2D6 [PMID 21402134]; CYP2E1 [PMID 15051535]; CYP3A4 [PMID 21402134]; CYP3A5 [PMID 21402134]; GSTO1 [PMID 16930657, 18550526, 32406909]; MPO [PMID 1666626]; PNP [PMID 12928150, 18550526, 19248796, 32406909]; SLC11A2 [PMID 20096349, 28645578]; SLCO1B1 [PMID 16479312, 18550526, 32406909].
BACH1 is affected by 1,4-benzoquinone [PMID 28645578]; 17beta-estradiol [PMID 32145629, 33047385]; 2,3,7,8-tetrachlorodibenzodioxine [PMID 17101203]; 2-tert-butylhydroquinone [PMID 28645578]; Arsenic [PMID 25304211, 33047385, 33434570]; Arsenic Trioxide [PMID 19350554, 29260515]; CGP 52608 [PMID 28238834]; Copper [PMID 20971185]; FR900359 [PMID 37730182]; L-ascorbic acid [PMID 28285367]; N-acetyl-L-cysteine [PMID 19350554]; N-benzyloxycarbonyl-L-leucyl-L-leucyl-L-leucinal [PMID 27393035, 28645578, 33434570]; Selegiline [PMID 28108387]; Silver [PMID 26014281]; acrolein [PMID 32699268]; acrylamide [PMID 32763439]; aflatoxin B1 [PMID 27153756]; all-trans-retinoic acid [PMID 33167477]; alpha-pinene [PMID 32699268]; aristolochic acid A [PMID 33212167]; arsenite(3-) [PMID 18550526, 32406909]; benzene-1,2,4-triol [PMID 17572062]; benzo[a]pyrene diol epoxide I [PMID 26238291]; caffeine [PMID 35688186]; cannabidiol [PMID 31518892].
BACH1 is affected by carbamazepine [PMID 24752500]; chenodeoxycholic acid [PMID 33819548]; citraconic acid [PMID 27277809]; copper(II) sulfate [PMID 19549813]; crocidolite asbestos [PMID 18687144, 19446018]; cycloheximide [PMID 27393035]; cyclosporin A [PMID 20106945, 25562108]; deoxycholic acid [PMID 33819548]; diallyl trisulfide [PMID 34995734]; diclofenac [PMID 24752500]; dicrotophos [PMID 28302478]; dimethyl fumarate [PMID 27277809]; dioxygen [PMID 26516004]; echinacoside [PMID 22735309]; ethyl methanesulfonate [PMID 23649840]; glycochenodeoxycholic acid [PMID 33819548]; glycocholic acid [PMID 33819548]; glycodeoxycholic acid [PMID 33819548]; gold molecular entity [PMID 34973136]; hemin [PMID 18550526, 31518892, 33434570, 36096218]; hydrogen peroxide [PMID 28285367]; hydroquinone [PMID 28645578]; iron trichloride [PMID 28645578]; lead(0) [PMID 36096218]; leflunomide [PMID 28988120].
BACH1 is affected by leptomycin B [PMID 31518892]; lycopene [PMID 16886892]; methyl methanesulfonate [PMID 23649840]; motexafin gadolinium [PMID 16357179]; naphthoquinone [PMID 23811387]; nickel dichloride [PMID 17312168]; nickel sulfate [PMID 18651567]; ozone [PMID 32699268]; phenobarbital [PMID 19159669]; phorbol 13-acetate 12-myristate [PMID 33268675]; rigosertib [PMID 22351695]; sodium arsenite [PMID 20083128, 23738048]; sulforaphane [PMID 31518892]; tamoxifen [PMID 14699072]; tartrazine [PMID 33819548]; tetrachloro-1,4-benzoquinone [PMID 27393035]; titanium dioxide [PMID 23557971, 34973136]; toluene [PMID 28245982]; urethane [PMID 28818685]; valproic acid [PMID 23179753, 29154799]; volatile organic compound [PMID 32699268]; zinc acetate [PMID 16357179].
BACH1 is in a complex with G3BP1; HMOX1; RORA; XPO1.